Downstream signaling cascade activated by ATR and ATM via CHK1/2 dependent phosphorylation events
Focus on UV-Induced DNA Damage and Repair—Disease Relevance and Protective Strategies. Mateusz Kciuk, et al. Int J Mol Sci. 2020 Oct;21(19):7264. PMC7582305, F6

Downstream signaling cascade activated by ATR and ATM via CHK1/2 dependent phosphorylation events. A detailed description of the pathway can be found in the text.

Text mining of the figure suggests these Homo sapiens genes: MDM2, TP53, BAX
